IFN-λ receptor complex and signaling pathway
Interferon lambda in anti-viral defense and cancer: dual roles, mechanism and therapeutic potential. Juliane Blümke, et al. J Transl Med. 2026;24(NA). PMC13317279, F2

IFN-λ receptor complex and signaling pathway. A schematic diagram of IFN-λ binding to the heterodimeric receptor complex composed of IFN-λR1 and IL-10 Rβ is provided. Ligand binding activates JAK1 and TYK2, leading to phosphorylation of STAT1 and STAT2, the formation of the ISGF3 complex, and finally the transcription of interferon-stimulated genes

Text mining of the figure suggests these Homo sapiens genes: IFNAR1, JAK1, TYK2
